MNXR199263: very-long-chain-acyl-[acyl-carrier protein]:NAD+ oxidoreductase

Reaction: NADH + Very-long-chain trans-2-enoyl-[acyl-carrier protein] + H(+) = Very-long-chain acyl-[acyl-carrier protein] + NAD(+)
Mass and charge balanced.
EC numbers: 1.3.1.118 (meromycolic acid enoyl-[acyl-carrier-protein] reductase)

The same reaction in each source database:
- KEGG R13265 (very-long-chain-acyl-[acyl-carrier protein]:NAD+ oxidoreductase): Very-long-chain acyl-[acyl-carrier protein] + NAD+ <=> Very-long-chain trans-2-enoyl-[acyl-carrier protein] + NADH + H+
